A KEGG ortholog group

Pathways
* Complement and coagulation cascades (map04610)
* Coronavirus disease - COVID-19 (map05171)

Diseases
* Factor XIII deficiency (H00945)
* Myocardial infarction (H01730)

Functional classification
* Enzymes > 2. Transferases > 2.3  Acyltransferases > 2.3.2  Aminoacyltransferases > 2.3.2.13  protein-glutamine gamma-glutamyltransferase

The ortholog described above: coagulation factor XIII A1 polypeptide
KEGG ortholog K03917
Symbol: F13A1
EC: 2.3.2.13

Genes in model organisms
* Homo sapiens (human): F13A1
* Mus musculus (house mouse): F13a1
* Rattus norvegicus (rat): F13a1
* Danio rerio (zebrafish): f13a1b

Cross-references
* GO: 0003810

References
* Grundmann U et al. Characterization of cDNA coding for human factor XIIIa. Proc Natl Acad Sci U S A 83:8024-8 (1986) PMID:2877457
* Mitchell JL et al. Functional factor XIII-A is exposed on the stimulated platelet surface. Blood 124:3982-90 (2014) doi:10.1182/blood-2014-06-583070
